EC 2.4.2.8: hypoxanthine phosphoribosyltransferase (BRENDA) (part 10 of 13)

Variants (continued):
- W181S (site-directed mutagenesis of residue Trp181 in loop III', the mutant shows an over 5fold decreased xanthine phosphoribosylation activity compared to wild-type and an increase in Km for 5-phospho-alpha-D-ribose 1-diphosphate (PRPP)); Plasmodium falciparum [Roy 2016]
- W181S/F197W (the mutant shows reduced activity compared tot he wild type enzyme); Plasmodium falciparum [Roy 2015b]
- W181T (site-directed mutagenesis of residue Trp181 in loop III', the mutant shows an over 10fold decreased xanthine phosphoribosylation activity compared to wild-type and an increase in Km for 5-phospho-alpha-D-ribose 1-diphosphate (PRPP)); Plasmodium falciparum [Roy 2016]
- W181Y (site-directed mutagenesis of residue Trp181 in loop III', the mutant shows an over 5fold decreased xanthine phosphoribosylation activity compared to wild-type and an increase in Km for 5-phospho-alpha-D-ribose 1-diphosphate (PRPP)); Plasmodium falciparum [Roy 2016]
- Y156F (site directed mutagenesis, weakened binding of GMP and XMP); Tritrichomonas suis [Munagala 1998b]
- Y156W (site directed mutagenesis, slightly changed substrate affinities compared to wild-type); Tritrichomonas suis [Munagala 1998b]
- Y195C (naturally occuring mutation in an Argentine individual, the patient shows the HRND phenotype, determination of the altered urine purine alkaloid metabolite contents); Homo sapiens [Larovere 2007]
- Y195C (naturally occuring mutation of HPRT1 gene, causes HPRT-related hyperuricemia); Homo sapiens [Yamada 2008]
- Y195S (naturally occuring mutation in an Argentine individual, the patient shows the HRND phenotype, determination of the altered urine purine alkaloid metabolite contents); Homo sapiens [Larovere 2007]
- Y72C (naturally occuring mutation of HPRT1 gene, causes HPRT-related hyperuricemia); Homo sapiens [Yamada 2008]
- Y96F (site-directed mutagenesis, dramatic reduction of catalytic activity, no complementation of bacterial enzyme deficient strain, 4-5fold decrease of Km value for 5-phosphoribosyl 1-diphosphate); Leishmania donovani [Jardim 1997]
- Y96V (site-directed mutagenesis, dramatic reduction of catalytic activity, no complementation of bacterial enzyme deficient strain, 4-5fold decrease of Km value for 5-phosphoribosyl 1-diphosphate); Leishmania donovani [Jardim 1997]

Subunits:
- Pro93 and Tyr197 form part of crucial interactions holding together the AB interface in the unliganded or GMP-bound forms of HGPRT, while Pro93 and His26 interact at the interface after binding of phosphoribosyl diphosphate; Homo sapiens, Plasmodium falciparum [Gayathri 2008]
- analysis of the quaternary structure of enzyme TbrHGPRT in solution, overview; Trypanosoma brucei brucei [Teran 2016]
- dimer-tetramer equilibrium, the major peak is in a dimeric state. DTT is absent from the buffers containing MtHGPRT as there is only one cysteine residue per subunit and this enzyme does not undergo oxidation in the absence of reducing agents. MtHGPRT elutes as three different oligomeric species. MtHGPRT in the Tris-chloride-Mg2+ comprises a mixture of oligomeric states coexisting in a self-association equilibrium. Both tetrameric and dimeric forms of the enzyme are active after column chromatography. The specific activity of the tetramer appears higher than that of the dimer. Crystals of enzyme-diphosphate-GMP complex are used for structure determination, detailed overview; Mycobacterium tuberculosis [Eng 2017]
- quaternary structure analysis; Zobellia galactanivorans [Acosta 2020]
- stereoview of the three-dimensional structure of subunit, subunit interaction; Homo sapiens [Wang 2001]
- structure comparison with the human enzyme; Plasmodium falciparum [Opoku 2019]
- structure determination and analysis; Toxoplasma gondii [Heroux 1999a, Heroux 1999b, Heroux 2000]
- structure-function analysis, molecular dynamics, dynamic cross-correlation maps, and configurational entropy, overview; Plasmodium falciparum [Roy 2016]
- the enzyme occurs as a mixture of monomer and dimer, and undergoes tetramerisation on the addition of phosphoribosyl diphosphate; Plasmodium falciparum [Opoku 2019]
- transition state structure of PfHGXPRT, overview; Plasmodium falciparum [Ducati 2017]
- x * 24000, SDS-PAGE; Leishmania donovani [Allen 1989]
- x * 24352-24353, recombinant mutant enzymes, mass spectroscopy and DNA sequence determination; Homo sapiens [Keough 1999]
- x * 25000, SDS-PAGE; Homo sapiens [Naesens 2013]
- x * 25000-27000, SDS-PAGE; Homo sapiens, Rattus norvegicus [Gutensohn 1976]
- x * 26000, SDS-PAGE; Schistosoma mansoni, Homo sapiens [Yuan 1990, Muench 1977]
- x * 41000-45000, sedimentation equilibrium in presence of guanidine-HCl; Homo sapiens [Muench 1977]
- dimer; Homo sapiens, Mycobacterium tuberculosis [Keough 1999, Eng 2017]
- dimer (2 * 20600, SDS-PAGE); Saccharolobus solfataricus [Hansen 2014]
- dimer (2 * 23000, recombinant enzyme, SDS-PAGE); Leishmania tarentolae [Monzani 2002]
- dimer (2 * 26229-26232, in presence of KCl, SDS-PAGE, mass spectroscopy and DNA sequence determination); Plasmodium falciparum [Keough 1999]
- dimer (2 * 29000, SDS-PAGE); Giardia intestinalis [Aldritt 1986]
- dimer (2 * 29500, SDS-PAGE); Saccharomyces cerevisiae [Nussbaum 1981]
- dimer (2 * 34000-34700, SDS-PAGE); Homo sapiens [Arnold 1971]
- dimer (2 * 64000, SDS-PAGE); Schistosoma mansoni [Dovey 1986]
- dimer (residues 198-204 are involved in the largest dimer interface); Homo sapiens [Ea 2009]
- dimer (when the C-terminal region, which is predicted as a disordered stretch, is excised by proteolysis, TcHPRT adopts a dimeric state, suggesting that the C-terminal region acts as a main guide for the quaternary arrangement. The C-terminal region exhibits a modulatory role on the enzyme, as attested by the enhanced activity observed for the dimeric form); Trypanosoma cruzi [Valsecchi 2016]
- dimer or tetramer; Trypanosoma brucei brucei [Teran 2016]
- homodimer (2 * 22251, calculated from amino acid sequence); Mycobacterium tuberculosis [Patta 2015]
- homodimer (2 * 41650, sedimentation velocity and SDS-PAGE, 2 * 43770, sequence caluclation); Zobellia galactanivorans [Acosta 2020]
- homohexamer (dynamic light scattering (pH 7.5, 25 °C) and gel filtration chromatography (HR 10/30 Superdex 200, FPLC, pH 7.5)); Pyrococcus horikoshii [de Souza Dantas 2008]
- homotetramer (4 * 26000, calculated from amino acid sequence); Plasmodium falciparum [Roy 2015b]
- monomer (1 * 51000, SDS-PAGE); Saccharomyces cerevisiae [Schmidt 1979]
- monomer or dimer (the recombinant chimeric enzyme exists as a mixture of monomeric and dimeric protein in solution, but shifts to a tetramer on addition of phosphoribosyl diphosphate); Homo sapiens, Plasmodium falciparum [Gayathri 2008]
- octamer (8 * 18000, SDS-PAGE); Streptomyces cyanogenus [Ohe 1980]
- tetramer; Toxoplasma gondii, Homo sapiens, Mycobacterium tuberculosis [Heroux 1999a, Heroux 1999b, Xu 1997, Keough 1999, Keough 2005, Eng 2017]
- tetramer (4 * 19000, SDS-PAGE); Artemia sp. [Montero 1991]
- tetramer (4 * 22800, SDS-PAGE); Caldanaerobacter subterraneus subsp. tengcongensis [Chen 2003]
- tetramer (4 * 24000, SDS-PAGE); Homo sapiens [Smithers 1984]
- tetramer (4 * 26000, SDS-PAGE); Gallus gallus [Veres 1985]
- tetramer (4 * 26229-26232, in absence of KCl, SDS-PAGE, mass spectroscopy and DNA sequence determination); Plasmodium falciparum [Keough 1999]
- tetramer (4 * 28000, recombinant His-tagged enzyme, SDS-PAGE); Plasmodium falciparum [Opoku 2019]
- tetramer (active enzyme form, subunit A composition, overview); Caldanaerobacter subterraneus subsp. tengcongensis [Chen 2005]
- tetramer (the full-length enzyme form in solution adopts a stable and enzymatically active tetrameric form, exhibiting large intersubunit surfaces, two putative dimeric interfaces); Trypanosoma cruzi [Valsecchi 2016]
- tetramer (the recombinant chimeric enzyme exists as a mixture of monomeric and dimeric protein in solution, but shifts to a tetramer on addition of phosphoribosyl diphosphate); Homo sapiens, Plasmodium falciparum [Gayathri 2008]
- tetramer (the tetrameric oligomerization state is required for enzyme activity, since residues that make up the active site are also involved in interactions in the dimeric interface, guiding the invariable residue Arg206 toward the active site); Schistosoma mansoni [Romanello 2019]
- trimer (3 * 25000, SDS-PAGE); Cricetulus griseus [Olsen 1978, Olsen 1974]
- trimer (3 * 26000, SDS-PAGE); Homo sapiens [Olsen 1978, Olsen 1977]
- trimer (3 * 27000, SDS-PAGE); Mus musculus [Hughes 1975]

Molecular weight:
- 100000 Da (3 charge variant forms, native gradient gel electrophoresis); Homo sapiens [Smithers 1984]
- 103000 Da (dynamic light scattering); Pyrococcus horikoshii [de Souza Dantas 2008]
- 103100 Da (gel filtration chromatography); Pyrococcus horikoshii [de Souza Dantas 2008]
- 105000 Da (pore gradient electrophoresis); Schistosoma mansoni [Dovey 1986]
- 106000 Da (recombinant His6-tagged enzyme tetramer, gel filtration); Trypanosoma brucei brucei [Teran 2016]
- 150000 Da (gel filtration); Streptomyces cyanogenus [Ohe 1980]
- 18000 Da (8 * 18000, SDS-PAGE); Streptomyces cyanogenus [Ohe 1980]
- 19000 Da (4 * 19000, SDS-PAGE); Artemia sp. [Montero 1991]
- 20600 Da (2 * 20600, SDS-PAGE); Saccharolobus solfataricus [Hansen 2014]
- 22251 Da (2 * 22251, calculated from amino acid sequence); Mycobacterium tuberculosis [Patta 2015]
- 22800 Da (4 * 22800, SDS-PAGE); Caldanaerobacter subterraneus subsp. tengcongensis [Chen 2003]
- 23000 Da (2 * 23000, recombinant enzyme, SDS-PAGE); Leishmania tarentolae [Monzani 2002]
- 24000 Da (4 * 24000, SDS-PAGE); Homo sapiens [Smithers 1984]
- 24000 Da (x * 24000, SDS-PAGE); Leishmania donovani [Allen 1989]
- 25000 Da (3 * 25000, SDS-PAGE); Cricetulus griseus [Olsen 1978, Olsen 1974]
- 25000 Da (x * 25000, SDS-PAGE); Homo sapiens [Naesens 2013]
- 26000 Da (3 * 26000, SDS-PAGE); Homo sapiens [Olsen 1978, Olsen 1977]
- 26000 Da (4 * 26000, SDS-PAGE); Gallus gallus [Veres 1985]
- 26000 Da (4 * 26000, calculated from amino acid sequence); Plasmodium falciparum [Roy 2015b]
- 26000 Da (x * 26000, SDS-PAGE); Schistosoma mansoni, Homo sapiens [Yuan 1990, Muench 1977]
- 27000 Da (3 * 27000, SDS-PAGE); Mus musculus [Hughes 1975]
- 29000 Da (2 * 29000, SDS-PAGE); Giardia intestinalis [Aldritt 1986]
- 29500 Da (2 * 29500, SDS-PAGE); Saccharomyces cerevisiae [Nussbaum 1981]
- 42000 Da (gel filtration in presence of MgCl2); Schizosaccharomyces pombe [Nagy 1977]
- 45000 Da (gel filtration); Saccharolobus solfataricus [Hansen 2014]
- 45400 Da (dimeric enzyme, sedimentation equilibrium); Mycobacterium tuberculosis [Eng 2017]
- 48000 Da (gel filtration in absence of MgCl2); Schizosaccharomyces pombe [Nagy 1977]
- 48500 Da (about, dimeric His6-tagged enzyme, sequence calculation); Trypanosoma brucei brucei [Teran 2016]
- 50000 Da (recombinant enzyme, gel filtration); Leishmania tarentolae [Monzani 2002]
- 50400 Da (recombinant His6-tagged enzyme dimer, gel filtration); Trypanosoma brucei brucei [Teran 2016]
- 51000 Da (gel filtration); Saccharomyces cerevisiae [Schmidt 1979]
- 54500-54800 Da (equilibrium sedimentation analysis, gel filtration); Saccharomyces cerevisiae [Nussbaum 1981]
- 58000-63000 Da (gel filtration, isokinetic sucrose density gradient centrifugation); Giardia intestinalis [Aldritt 1986]
- 64000 Da (2 * 64000, SDS-PAGE); Schistosoma mansoni [Dovey 1986]
- 66000 Da (gel filtration); Artemia sp. [Montero 1991]
- 68000 Da (gel filtration); Homo sapiens [Arnold 1971]
- 71000 Da; Plasmodium chabaudi [Walter 1974]
- 72000 Da (brain enzyme, gel filtration); Rattus norvegicus [Gutensohn 1976]
- 72600 Da (enzyme in dimer-tetramer equilibrium, gel filtration); Mycobacterium tuberculosis [Eng 2017]
- 78000-85000 Da (gel filtration); Cricetulus griseus [Olsen 1978, Olsen 1974]
- 79000 Da; Plasmodium lophurae [Schimandle 1987]
- 80000 Da (gel filtration); Mus musculus [Hughes 1975]
- 80000-85000 Da (gel filtration, acrylamide gel electrophoresis); Cricetulus griseus [Olsen 1978]
- 81000-83000 Da (sedimentation equilibrium centrifugation); Homo sapiens [Olsen 1978, Olsen 1977]
- 85000 Da (gel filtration); Gallus gallus [Veres 1985]
- 85000 Da (sedimentation equilibrium method); Homo sapiens [Muench 1977]
- 87400 Da (recombinant enzyme, gel filtration); Caldanaerobacter subterraneus subsp. tengcongensis [Chen 2003]
- 96000 Da (tetrameric enzyme, gel filtration); Mycobacterium tuberculosis [Eng 2017]

pH optimum:
- 3 charge variant forms with pIs of 5.6, 5.7 and 5.9; Homo sapiens [Olsen 1978, Olsen 1977]
- 3 charge variant forms with pIs of 5.6, 5.85, 5.9; Rattus norvegicus [Gutensohn 1976]
- 3 charge variant forms with pIs of 5.7, 5.5 and 5.0; Homo sapiens [Smithers 1984]
- 3 charge variant forms with pIs of 6.2, 6.4 and 6.6; Cricetulus griseus [Olsen 1978]
- 3 charge variant forms: pIs of 6.75, 5.3, 5.2; Giardia intestinalis [Aldritt 1986]
- pI of 4.8 for the hypoxanthine specific enzyme, pI of 5.5 for the guanine specific enzyme; Escherichia coli [Miller 1972]
- pI: 4.4; Streptomyces cyanogenus [Ohe 1980]
- pI: 5.25; Plasmodium chabaudi [Walter 1974]
- pI: 7.6; Plasmodium lophurae [Schimandle 1987]
- recombinant enzyme, pI: 8.2; Leishmania tarentolae [Monzani 2002]
- 10; Cricetulus griseus, Gallus gallus [Olsen 1978, Veres 1985, Olsen 1974]
- 4.5 (maximal activity with hypoxanthine and guanine); Saccharolobus solfataricus [Hansen 2014]
- 6-10 (substrate hypoxanthine, broad maximum); Plasmodium lophurae [Schimandle 1987]
- 7; Zobellia galactanivorans [Acosta 2020]
- 7 (2 buffer-independent pH-optima: pH 7.0 and pH 9.5); Artemia sp. [Montero 1991]
- 7 (assay at); Plasmodium falciparum [Raman 2005]
- 7-9 (broad maximum); Giardia intestinalis [Aldritt 1986]
- 7.4 (assay at); Bos taurus, Homo sapiens, Plasmodium falciparum, Caldanaerobacter subterraneus subsp. tengcongensis, Mycobacterium tuberculosis, Rattus norvegicus, Trypanosoma cruzi, Trypanosoma brucei brucei [Flaks 1963, Sujay Subbayya 2000, Raman 2004, Chen 2005, Kalra 2007, Biazus 2009, Gayathri 2008, Baranowska-Bosiacka 2009, Valsecchi 2016, Eng 2017, Spacek 2017, Roy 2016, Teran 2016]
- 7.4-8.2; Escherichia coli [Miller 1972]
- 7.5 (assay at); Giardia intestinalis, Trypanosoma cruzi, Schistosoma mansoni [Page 1999, Butterworth 2004, Wenck 2004, Romanello 2019]
- 7.5 (assay at, forward and reverse reaction); Trypanosoma cruzi [Medrano 2003]
- 7.5 (maximal activity with xanthine); Saccharolobus solfataricus [Hansen 2014]
- 7.5-9.5 (substrate guanine, broad maximum); Plasmodium lophurae [Schimandle 1987]
- 7.6-8 (2 zones of pH-optima: pH 7.6-8.0 and pH 9.2-9.5); Schizosaccharomyces pombe [Nagy 1977]
- 7.8 (assay at); Homo sapiens, Schistosoma mansoni, Cryptosporidium parvum [Olsen 1978, Yuan 1990, Doyle 1998]
- 7.9 (guanine phosphoribosyltransferase); Salmonella enterica subsp. enterica serovar Typhimurium, Escherichia coli [Hochstadt 1978]
- 8 (assay at); Leishmania donovani, Thermus thermophilus [Jardim 1997, Fateev 2018]
- 8 (forward reaction); Caldanaerobacter subterraneus subsp. tengcongensis [Chen 2003]
- 8.4 (hypoxanthine phosphoribosyltransferase); Salmonella enterica subsp. enterica serovar Typhimurium, Escherichia coli [Hochstadt 1978]
- 8.5; Streptomyces cyanogenus, Saccharomyces cerevisiae, Plasmodium falciparum, Homo sapiens [Ohe 1980, Schmidt 1979, Keough 2009]
- 8.5 (assay at); Plasmodium falciparum [Keough 1999]
- 8.5 (assay at, substrates hypoxanthine and guanine); Plasmodium falciparum [Mbewe 2007]
- 8.6 (substrate xanthine); Salmonella enterica subsp. enterica serovar Typhimurium, Escherichia coli [Hochstadt 1978]
- 8.8 (assay at); Homo sapiens, Tursiops truncatus [Lopez-Cruz 2016]
- 9 (guanine phosphoribosyltransferase activity and hypoxanthine phosphoribosyltransferase activity); Methanococcus voltae [Bowen 1996]
- 9.2-9.5 (2 zones of pH-optima: pH 7.6-8.0 and pH 9.2-9.5); Schizosaccharomyces pombe [Nagy 1977]
- 9.5 (2 buffer-independent pH-optima: pH 7.0 and pH 9.5); Artemia sp. [Montero 1991]

References:
[Walter 1974] Walter, R.D.; Koenigk, E. Hypoxanthine-guanine phosphoribosyltransferase and adenine phosphoribosyltransferase from Plasmodium chabaudi, purification and properties (1974), Tropenmed. Parasitol., 25, 227-235.
[Nagy 1977] Nagy, M.; Ribet, A.M. Purification and comparative study of adenine and guanine phosphoribosyltransferases from Schizosaccharomyces pombe (1977), Eur. J. Biochem., 77, 77-85.
[Montero 1991] Montero, C.; Llorente, P. Artemia purine phosphoribosyltransferases. Purification and characterization (1991), Biochem. J., 275, 327-334.
[Allen 1989] Allen, T.; Henschel, E.V.; Coons, T.; Cross, L.; Conley, J.; Ullman, B. Purification and characterization of the adenine phosphoribosyltransferase and hypoxanthine-guanine phosphoribosyltransferase activities from Leishmania donovani (1989), Mol. Biochem. Parasitol., 33, 273-281.
[Flaks 1963] Flaks, J.G. Nucleotide synthesis from 5-phosphoribosylpyrophosphate (1963), Methods Enzymol., 6, 136-158.
[Schimandle 1987] Schimandle, C.M.; Mole, L.A.; Sherman, I.W. Purification of hypoxanthine-guanine phosphoribosyltransferase of Plasmodium lophurae (1987), Mol. Biochem. Parasitol., 23, 39-45.
[Smithers 1984] Smithers, G.W.; O'Sullivan, W.J. Hypoxanthine phosphoribosyltransferase from human brain: purification and partial characterization (1984), Biochem. Med., 32, 106-121.
[Olsen 1978] Olsen, A.S.; Milman, G. Hypoxanthine phosphoribosyltransferase from Chinese hamster brain and human erythrocytes (1978), Methods Enzymol., 51, 543-549.
[Hochstadt 1978] Hochstadt, J. Hypoxanthine phosphoribosyltransferase and guanine phosphoribosyltransferase from enteric bacteria (1978), Methods Enzymol., 51, 549-558.
[Veres 1985] Veres, G.; Monostori, E.; Rasko, I. Purification and characterisation of chicken brain hypoxanthine-guanine phosphoribosyltransferase (1985), FEBS Lett., 184, 299-303.
[Ohe 1980] Ohe, T.; Watanabe, Y. Purification and properties of hypoxanthine phosphoribosyltransferase from Streptomyces cyanogenus (1980), Agric. Biol. Chem., 44, 1999-2006.
[Schmidt 1979] Schmidt, R.; Wiegand, H.; Reichert, U. Purification and characterization of the hypoxanthine-guanine phosphoribosyltransferase from Saccharomyces cerevisiae (1979), Eur. J. Biochem., 93, 355-361.
[Gutensohn 1976] Gutensohn, W.; Huber, M.; Jahn, H. Facilitated purification of hypoxanthine phosphoribosyltransferase (1976), Hoppe-Seyler's Z. Physiol. Chem., 357, 1379-1385.
[Arnold 1971] Arnold, W.J.; Kelley, W.N. Human hypoxanthine-guanine phosphoribosyltransferase. Purification and subunit structure (1971), J. Biol. Chem., 246, 7398-7404.
[Olsen 1974] Olsen, A.S.; Milman, G. Chinese hamster hypoxanthine-guanine phosphoribosyltransferase. Purification, structural, and catalytic properties (1974), J. Biol. Chem., 249, 4030-4037.
[Hughes 1975] Hughes, S.H.; Wahl, G.M.; Capecchi, M.R. Purification and characterization of mouse hypoxanthine-guanine phosphoribosyltransferase (1975), J. Biol. Chem., 250, 120-126.
[Olsen 1977] Olsen, A.S.; Milman, G. Human hypoxanthine phosphoribosyltransferase. Purification and properties (1977), Biochemistry, 16, 2501-2505.
[Miller 1972] Miller, R.L.; Ramsey, G.A.; Krenitsky, T.A.; Elion, G.B. Guanine phosphoribosyltransferase from Escherichia coli, specificity and properties (1972), Biochemistry, 11, 4723-4731.
[Nussbaum 1981] Nussbaum, R.L.; Caskey, C.T. Purification and characterization of hypoxanthine-guanine phosphoribosyltransferase from Saccharomyces cerevisiae (1981), Biochemistry, 20, 4584-4590.
[Dovey 1986] Dovey, H.F.; McKerrow, J.H.; Aldritt, S.M.; Wang, C.C. Purification and characterization of hypoxanthine-guanine phosphoribosyltransferase from Schistosoma mansoni. A potential target for chemotherapy (1986), J. Biol. Chem., 261, 944-948.
[Aldritt 1986] Aldritt, S.M.; Wang, C.C. Purification and characterization of guanine phosphoribosyltransferase from Giardia lamblia (1986), J. Biol. Chem., 261, 8528-8533.
[Yuan 1990] Yuan, L.; Craig, S.P.; McKerrow, J.H.; Wang, C.C. The hypoxanthine-guanine phosphoribosyltransferase of Schistosoma mansoni. Further characterization and gene expression in Escherichia coli (1990), J. Biol. Chem., 265, 13528-13532.
[Muench 1977] Muench, H.; Yoshida, A. Purification and characterization of human hypoxanthine/guanine phosphoribosyltransferase (1977), Eur. J. Biochem., 76, 107-112.
[Heroux 1999a] Heroux, A.; White, E.L.; Ross, L.J.; Davis, R.L.; Borhani, D.W. Crystal structure of Toxoplasma gondii hypoxanthine-guanine phosphoribosyltransferase with XMP, pyrophosphate, and two Mg2+ Ions Bound: insights into the catalytic mechanism (1999), Biochemistry, 38, 14495-14506.
[Heroux 1999b] Heroux, A.; White, E.L.; Ross, L.J.; Borhani, D.W. Crystal structures of the Toxoplasma gondii hypoxanthine-guanine phosphoribosyltransferase-GMP and -IMP complexes: comparison of purine binding interactions with the XMP complex (1999), Biochemistry, 38, 14485-14494.
[Jardim 1997] Jardim, A.; Ullman, B. The conserved serine-tyrosine dipeptide in Leishmania donovani hypoxanthine-guanine phosphoribosyltransferase is essential for catalytic activity (1997), J. Biol. Chem., 272, 8967-8973.
[Xu 1997] Xu, Y.; Eads, J.; Sacchettini, J.C.; Grubmeyer, C. Kinetic mechanism of human hypoxanthine-guanine phosphoribosyltransferase: rapid phosphoribosyl transfer chemistry (1997), Biochemistry, 36, 3700-3712.
[Doyle 1998] Doyle, P.S.; Kanaani, J.; Wang, C.C. Hypoxanthine, guanine, xanthine phosphoribosyltransferase activity in Cryptosporidium parvum (1998), Exp. Parasitol., 89, 9-15.
[Munagala 1998b] Munagala, N.R.; Wang, C.C. Altering the purine specificity of hypoxanthine-guanine-xanthine phosphoribosyltransferase from Tritrichomonas foetus by structure-based point mutations in the enzyme protein (1998), Biochemistry, 37, 16612-16619.
[Keough 1999] Keough, D.T.; Ng, A.L.; Winzor, D.J.; Emmerson, B.T.; de Jersey, J. Purification and characterization of Plasmodium falciparum hypoxanthine-guanine-xanthine phosphoribosyltransferase and comparison with the human enzyme (1999), Mol. Biochem. Parasitol., 98, 29-41.
[Page 1999] Page, J.P.; Munagala, N.R.; Wang, C.C. Point mutations in the guanine phosphoribosyltransferase from Giardia lamblia modulate pyrophosphate binding and enzyme catalysis (1999), Eur. J. Biochem., 259, 565-571.
[Sujay Subbayya 2000] Sujay Subbayya, I.N.; Sukumaran, S.; Shivashankar, K.; Balaram, H. Unusual substrate specificity of a chimeric hypoxanthine-guanine phosphoribosyltransferase containing segments from the Plasmodium falciparum and human enzymes (2000), Biochem. Biophys. Res. Commun., 272, 596-602.
[Heroux 2000] Heroux, A.; White, E.L.; Ross, L.J.; Kuzin, A.P.; Borhani, D.W. Substrate deformation in a hypoxanthine-guanine phosphoribosyltransferase ternary complex: the structural basis for catalysis (2000), Structure Fold. Des., 8, 1309-1318.
[Wang 2001] Wang, F.; Shi, W.; Nieves, E.; Angeletti, R.H.; Schramm, V.L.; Grubmeyer, C. A transition-state analogue reduces protein dynamics in hypoxanthine-guanine phosphoribosyltransferase (2001), Biochemistry, 40, 8043-8054.
[Monzani 2002] Monzani, P.S.; Alfonzo, J.D.; Simpson, L.; Oliva, G.; Thiemann, O.H. Cloning, characterization and preliminary crystallographic analysis of Leishmania hypoxanthine-guanine phosphoribosyltransferase (2002), Biochim. Biophys. Acta, 1598, 3-9.
[Raman 2004] Raman, J.; Sumathy, K.; Anand, R.P.; Balaram, H. A non-active site mutation in human hypoxanthine guanine phosphoribosyltransferase expands substrate specificity (2004), Arch. Biochem. Biophys., 427, 116-122.
[Medrano 2003] Medrano, F.J.; Wenck, M.A.; Eakin, A.E.; Craig, S.P., 3rd Functional roles for amino acids in active site loop II of a hypoxanthine phosphoribosyltransferase (2003), Biochim. Biophys. Acta, 1650, 105-116.
[Butterworth 2004] Butterworth, A.C.; Medrano, F.J.; Eakin, A.E.; Craig, S.P., 3rd Saturation mutagenesis, complement selection, and steady-state kinetic studies illuminate the roles of invariant residues in active site loop I of the hypoxanthine phosphoribosyltransferase from Trypanosoma cruzi (2004), Biochim. Biophys. Acta, 1699, 87-94.
[Wenck 2004] Wenck, M.A.; Medrano, F.J.; Eakin, A.E.; Craig, S.P. Steady-state kinetics of the hypoxanthine phosphoribosyltransferase from Trypanosoma cruzi (2004), Biochim. Biophys. Acta, 1700, 11-18.
[Raman 2005] Raman, J.; Ashok, C.S.; Subbayya, S.I.; Anand, R.P.; Selvi, S.T.; Balaram, H. Plasmodium falciparum hypoxanthine guanine phosphoribosyltransferase. Stability studies on the product-activated enzyme (2005), FEBS J., 272, 1900-1911.
[Chen 2005] Chen, Q.; Liang, Y.; Su, X.; Gu, X.; Zheng, X.; Luo, M. Alternative IMP binding in feedback inhibition of hypoxanthine-guanine phosphoribosyltransferase from Thermoanaerobacter tengcongensis (2005), J. Mol. Biol., 348, 1199-1210.
[Keough 2005] Keough, D.T.; Brereton, I.M.; de Jersey, J.; Guddat, L.W. The crystal structure of free human hypoxanthine-guanine phosphoribosyltransferase reveals extensive conformational plasticity throughout the catalytic cycle (2005), J. Mol. Biol., 351, 170-181.
[Chen 2003] Chen, Q.; You, D.; Hu, M.; Gu, X.; Luo, M.; Lu, S. Cloning, purification, and characterization of thermostable hypoxanthine-guanine phosphoribosyltransferase from Thermoanaerobacter tengcongensis (2003), Protein Expr. Purif., 32, 239-245.
[Kalra 2007] Kalra, S.; Paul, M.K.; Balaram, H.; Mukhopadhyay, A.K. Application of HPLC to study the kinetics of a branched bi-enzyme system consisting of hypoxanthine-guanine phosphoribosyltransferase and xanthine oxidase - an important biochemical system to evaluate the efficiency of the anticancer drug 6-mercaptopurine (2007), J. Chromatogr. B, 850, 7-14.
[Larovere 2007] Larovere, L.E.; ONeill, J.P.; Randall, M.; Fairbanks, L.D.; Guelbert, N.; Czornyj, L.; de Kremer, R.D. Hypoxanthine-guanine phosphoribosyltransferase deficiency: biochemical and molecular findings in six Argentine patients (2007), Nucleosides Nucleotides Nucleic Acids, 26, 255-258.
[Mbewe 2007] Mbewe, B.; Chibale, K.; McIntosh, D.B. Purification of human malaria parasite hypoxanthine guanine xanthine phosphoribosyltransferase (HGXPRT) using immobilized Reactive Red 120 (2007), Protein Expr. Purif., 52, 153-158.
[de Souza Dantas 2008] de Souza Dantas, D.; Ramos Dos Santos, C.; Guimaraes Pereira, G.A.; Medrano, F.J. Biochemical and structural characterization of the hypoxanthine-guanine-xanthine phosphoribosyltransferase from Pyrococcus horikoshii (2008), Biochim. Biophys. Acta, 1784, 953-960.
[Ea 2009] Ea, H.K.; Bardin, T.; Jinnah, H.A.; Aral, B.; Liote, F.; Ceballos-Picot, I. Severe gouty arthritis and mild neurologic symptoms due to F199C, a newly identified variant of the hypoxanthine guanine phosphoribosyltransferase (2009), Arthritis Rheum., 60, 2201-2204.
[Keough 2009] Keough, D.T.; Hockova, D.; Holy, A.; Naesens, L.M.; Skinner-Adams, T.S.; Jersey, J.; Guddat, L.W. Inhibition of hypoxanthine-guanine phosphoribosyltransferase by acyclic nucleoside phosphonates: a new class of antimalarial therapeutics (2009), J. Med. Chem., 52, 4391-4399.
[Yamada 2008] Yamada, Y.; Nomura, N.; Yamada, K.; Wakamatsu, N.; Kaneko, K.; Fujimori, S. Molecular analysis of hypoxanthine guanine phosphoribosyltransferase (HPRT) deficiencies: novel mutations and the spectrum of Japanese mutations (2008), Nucleosides Nucleotides Nucleic Acids, 27, 570-574.
[Biazus 2009] Biazus, G.; Schneider, C.Z.; Palma, M.S.; Basso, L.A.; Santos, D.S. Hypoxanthine-guanine phosphoribosyltransferase from Mycobacterium tuberculosis H37Rv: cloning, expression, and biochemical characterization (2009), Protein Expr. Purif., 66, 185-190.
[Gayathri 2008] Gayathri, P.; Sujay Subbayya, I.; Ashok, C.; Senthamizh Selvi, T.; Balaram, H.; Murthy, M. Crystal structure of a chimera of human and Plasmodium falciparum hypoxanthine guanine phosphoribosyltransferases provides insights into oligomerization (2008), Proteins, 73, 1010-1020.
[Baranowska-Bosiacka 2009] Baranowska-Bosiacka, I.; Dziedziejko, V.; Safranow, K.; Gutowska, I.; Marchlewicz, M.; Dolegowska, B.; Rac, M.E.; Wiszniewska, B.; Chlubek, D. Inhibition of erythrocyte phosphoribosyltransferases (APRT and HPRT) by Pb2+: a potential mechanism of lead toxicity (2009), Toxicology, 259, 77-83.
[Hansen 2014] Hansen, M.R.; Jensen, K.S.; Rasmussen, M.S.; Christoffersen, S.; Kadziola, A.; Jensen, K.F. Specificities and pH profiles of adenine and hypoxanthine-guanine-xanthine phosphoribosyltransferases (nucleotide synthases) of the thermoacidophile archaeon Sulfolobus solfataricus (2014), Extremophiles, 18, 179-187.
[Bowen 1996] Bowen, T.L.; Lin, W.C.; Whitman, W.B. Characterization of guanine and hypoxanthine phosphoribosyltransferases in Methanococcus voltae (1996), J. Bacteriol., 178, 2521-2526.
[Roy 2015b] Roy, S.; Karmakar, T.; Prahlada Rao, V.S.; Nagappa, L.K.; Balasubramanian, S.; Balaram, H. Slow ligand-induced conformational switch increases the catalytic rate in Plasmodium falciparum hypoxanthine guanine xanthine phosphoribosyltransferase (2015), Mol. Biosyst., 11, 1410-1424.
[Naesens 2013] Naesens, L.; Guddat, L.W.; Keough, D.T.; van Kuilenburg, A.B.; Meijer, J.; Vande Voorde, J.; Balzarini, J. Role of human hypoxanthine guanine phosphoribosyltransferase in activation of the antiviral agent T-705 (favipiravir) (2013), Mol. Pharmacol., 84, 615-629.
[Patta 2015] Patta, P.; Martinelli, L.; Rotta, M.; Abbadi, B.; Santos, D.; Basso, L. Mode of action of recombinant hypoxanthine-guanine phosphoribosyltransferase from Mycobacterium tuberculosis (2015), RSC Adv., 5, 74671-74683.
[Fateev 2018] Fateev, I.V.; Sinitsina, E.V.; Bikanasova, A.U.; Kostromina, M.A.; Tuzova, E.S.; Esipova, L.V.; Muravyova, T.I.; Kayushin, A.L.; Konstantinova, I.D.; Esipov, R.S. Thermophilic phosphoribosyltransferases Thermus thermophilus HB27 in nucleotide synthesis (2018), Beilstein J. Org. Chem., 14, 3098-3105 .
[Ducati 2017] Ducati, R.G.; Firestone, R.S.; Schramm, V.L. Kinetic isotope effects and transition state structure for hypoxanthine-guanine-xanthine phosphoribosyltransferase from Plasmodium falciparum (2017), Biochemistry, 56, 6368-6376 .
[Valsecchi 2016] Valsecchi, W.M.; Cousido-Siah, A.; Defelipe, L.A.; Mitschler, A.; Podjarny, A.; Santos, J.; Delfino, J.M. The role of the C-terminal region on the oligomeric state and enzymatic activity of Trypanosoma cruzi hypoxanthine phosphoribosyl transferase (2016), Biochim. Biophys. Acta, 1864, 655-666 .
[Eng 2017] Eng, W.S.; Keough, D.T.; Hockova, D.; Winzor, D.J.; Guddat, L.W. Oligomeric state of hypoxanthine-guanine phosphoribosyltransferase from Mycobacterium tuberculosis (2017), Biochimie, 135, 6-14 .
[Opoku 2019] Opoku, F.; Govender, P.P.; Pooe, O.J.; Simelane, M.B.C. Evaluating iso-mukaadial acetate and ursolic acid acetate as Plasmodium falciparum hypoxanthine-guanine-xanthine phosphoribosyltransferase inhibitors (2019), Biomolecules, 9, 861 .
[Acosta 2020] Acosta, J.; Del Arco, J.; Del Pozo, M.L.; Herrera-Tapias, B.; Clemente-Suarez, V.J.; Berenguer, J.; Hidalgo, A.; Fernandez-Lucas, J. Hypoxanthine-guanine phosphoribosyltransferase/adenylate kinase from Zobellia galactanivorans a bifunctional catalyst for the synthesis of nucleoside-5-mono-, di- and triphosphates (2020), Front. Bioeng. Biotechnol., 8, 677 .
[Lopez-Cruz 2016] Lopez-Cruz, R.I.; Crocker, D.E.; Gaxiola-Robles, R.; Bernal, J.A.; Real-Valle, R.A.; Lugo-Lugo, O.; Zenteno-Savin, T. Plasma hypoxanthine-guanine phosphoribosyl transferase activity in bottlenose dolphins contributes to avoiding accumulation of non-recyclable purines (2016), Front. Physiol., 7, 213 .
[Spacek 2017] Spacek, P.; Keough, D.T.; Chavchich, M.; Dracinsky, M.; Janeba, Z.; Naesens, L.; Edstein, M.D.; Guddat, L.W.; Hockova, D. Synthesis and evaluation of asymmetric acyclic nucleoside bisphosphonates as inhibitors of Plasmodium falciparum and human hypoxanthine-guanine-(xanthine) phosphoribosyltransferase (2017), J. Med. Chem., 60, 7539-7554 .
[Romanello 2019] Romanello, L.; Zeraik, A.E.; de Freitas Fernandes, A.; Torini, J.R.; Bird, L.E.; Nettleship, J.E.; Rada, H.; Reddivari, Y.; Owens, R.J.; Serrao, V.H.B.; DeMarco, R.; Brandao-Neto, J.; Pereira, H.D. In vitro and in vivo characterization of the multiple isoforms of Schistosoma mansoni hypoxanthine-guanine phosphoribosyltransferases (2019), Mol. Biochem. Parasitol., 229, 24-34 .
[Roy 2016] Roy, S.; Karmakar, T.; Nagappa, L.K.; Prahlada Rao, V.S.; Balasubramanian, S.; Balaram, H. Role of W181 in modulating kinetic properties of Plasmodium falciparum hypoxanthine guanine xanthine phosphoribosyltransferase (2016), Proteins, 84, 1658-1669 .
[Teran 2016] Teran, D.; Hockova, D.; Cesnek, M.; Zikova, A.; Naesens, L.; Keough, D.T.; Guddat, L.W. Crystal structures and inhibition of Trypanosoma brucei hypoxanthine-guanine phosphoribosyltransferase (2016), Sci. Rep., 6, 35894 .